RHEA:17193: phosphatidylinositol-3,4-bisphosphate 4-phosphatase

Enzyme classification: EC 3.1.3.66, phosphatidylinositol-3,4-bisphosphate 4-phosphatase
Equation: a 1,2-diacyl-sn-glycero-3-phospho-(1D-myo-inositol-3,4-bisphosphate) + H2O = a 1,2-diacyl-sn-glycero-3-phospho-(1D-myo-inositol-3-phosphate) + phosphate
Left side:
- a 1,2-diacyl-sn-glycero-3-phospho-(1D-myo-inositol-3,4-bisphosphate) [1-phosphatidyl-1D-myo-inositol 3,4-bisphosphate(5−)]: CHEBI:57658; formula C11H14O19P3R2, charge -5; SMILES *C(=O)OC[C@H](COP(=O)([O-])O[C@H]1[C@H](O)[C@@H](O)[C@H](OP(=O)([O-])[O-])[C@@H](OP(=O)([O-])[O-])[C@H]1O)OC(*)=O
- H2O [water]: CHEBI:15377; formula H2O, charge 0; SMILES O
Right side:
- a 1,2-diacyl-sn-glycero-3-phospho-(1D-myo-inositol-3-phosphate) [1-phosphatidyl-1D-myo-inositol 3-phosphate(3−)]: CHEBI:58088; formula C11H15O16P2R2, charge -3; SMILES *C(=O)OC[C@H](COP(=O)([O-])O[C@@H]1[C@H](O)[C@H](OP(=O)([O-])[O-])[C@@H](O)[C@H](O)[C@H]1O)OC(*)=O
- phosphate [hydrogenphosphate]: CHEBI:43474; formula HO4P, charge -2; SMILES O=P([O-])([O-])O
Reaction SMILES (left to right): *C(=O)OC[C@]([H])(COP(=O)([O-])O[C@H]1[C@H](O)[C@@H](O)[C@H](OP(=O)([O-])[O-])[C@@H](OP(=O)([O-])[O-])[C@H]1O)OC(*)=O.[H]O[H]>>*C(=O)OC[C@]([H])(COP(=O)([O-])O[C@@H]1[C@H](O)[C@H](OP(=O)([O-])[O-])[C@@H](O)[C@H](O)[C@H]1O)OC(*)=O.O=P([O-])([O-])O
Status: approved, chemically balanced.
Gene Ontology function: GO:0016316 phosphatidylinositol-3,4-bisphosphate 4-phosphatase activity
Cross-references: MetaCyc 3.1.3.66-RXN; KEGG R07299

Enzymes curated in Swiss-Prot (8 proteins, 5 organisms):
- Homo sapiens (Human): INPP4B, Inositol polyphosphate 4-phosphatase type II (O15327; physiological direction left-to-right; experimental; PMID:19647222, PMID:24070612, PMID:24591580); INPP4A, Inositol polyphosphate-4-phosphatase type I A (Q96PE3; physiological direction left-to-right; experimental; PMID:15716355, PMID:20463662)
- Mus musculus (Mouse): Inpp4b, Type II inositol 3,4-bisphosphate 4-phosphatase (Q6P1Y8; by similarity); Inpp4a, Inositol polyphosphate-4-phosphatase type I A (Q9EPW0; experimental; PMID:20463662)
- Rattus norvegicus (Rat): Inpp4a, Inositol polyphosphate-4-phosphatase type I A (Q62784; physiological direction left-to-right; experimental; PMID:7608176); Inpp4b, Type II inositol 3,4-bisphosphate 4-phosphatase (Q9QWG5; experimental; PMID:9295334)
- Macaca fascicularis (Crab-eating macaque) (Cynomolgus monkey): INPP4B, Type II inositol 3,4-bisphosphate 4-phosphatase (Q4R4D7; by similarity)
- Pongo abelii (Sumatran orangutan) (Pongo pygmaeus abelii): INPP4B, Type II inositol 3,4-bisphosphate 4-phosphatase (Q5RA60; by similarity)

Literature: PMID:7608176, PMID:24070612, PMID:20463662, PMID:9295334
